methylparaoxon
Sturnus vulgaris, Comparative Toxicogenomics Database, MeSH C008480

Methylparaoxon results in decreased activity of protein:
- ACHE, BCHE (PMID 10871426)
